# MFS transporter, DHA1 family, staphyloferrin B biosynthesis exporter
KEGG ortholog K23361
Symbol: sbnD

[Functional classification]
  KEGG Orthology (KO) > Brite Hierarchies > Protein families: signaling and cellular processes > Transporters
  Transporters > Major facilitator superfamily (MFS) > Drug transporters > Drug:H+ antiporter-1 (12 spanner) (DHA1) family

[Cross-references]
  COG: COG2814
  TC: 2.A.1.2.99

[References]
  Marklevitz J and Harris LK. Prediction driven functional annotation of hypothetical proteins in the major facilitator superfamily of S. aureus NCTC 8325. Bioinformation 12:254-262 (2016) PMID:28197063
